Scgb2b26 (MGI:MGI:87864)
GO-CAM causal activity model. Organism: Mus musculus.

Annotated activities:
- Scgb2b26 has no recorded biological process [no data found: GO_REF:0000015]
- Scgb2b26 has no recorded molecular function [no data found: GO_REF:0000015]
Other statements:
- Scgb2b26 (located in extracellular region) [author statement supported by traceable reference: PMID 9099004]